Lipoprotein biosynthesis (signal peptide cleavage) in Shigella dysenteriae serotype 1 (strain Sd197)

Class: Protein modification

Member: Lipoprotein signal peptidase, gene lspA (SDY_0049), UniProt Q32K70, EC 3.4.23.36
  Release of signal peptides from bacterial membrane prolipoproteins. Hydrolyzes -Xaa-Yaa-Zaa-|-(S,diacylglyceryl)Cys-, in which Xaa is hydrophobic (preferably Leu), and Yaa (Ala or Ser) and Zaa (Gly or Ala) have small, neutral side chains.
  Location: Cell inner membrane; Multi-pass membrane protein
  Function: This protein specifically catalyzes the removal of signal peptides from prolipoproteins.
  Evidence for the pathway: by sequence model
